MNXR115877: FESO3OXI-RXN.c

Reaction: 2 Fe(2+) (MNXM1370983) + 2 H(+) (MNXM1) + sulfate (MNXM58) = 2 Fe(3+) (MNXM1370984) + sulfite (MNXM726339) + H2O (WATER)
Mass and charge balanced.

The same reaction in each source database:
- MetaCyc FESO3OXI-RXN: sulfite + 2 Fe3+ + H2O <=> 2 H+ + sulfate + 2 Fe2+
- ModelSEED rxn19702 (FESO3OXI-RXN.c): H2O + Sulfite + 2 Fe+3 = Sulfate + 3 H+ + 2 Fe+2
- ModelSEED rxn19703 (FESO3OXI-RXN.p): H2O + Sulfite + 2 Fe+3 = Sulfate + 3 H+ + 2 Fe+2
